Pathway figure: Exploring anti-androgen therapies in hormone dependent prostate cancer and new therapeutic routes for castration resistant prostate cancer
Paper: Exploring anti-androgen therapies in hormone dependent prostate cancer and new therapeutic routes for castration resistant prostate cancer. Anna E. Harris, et al. Front Endocrinol (Lausanne). 2022;13:1006101. PMC9575553, F3
Text mining of the figure suggests these Homo sapiens genes: MED1, NCOA2, KDM7A, KDM5B, KDM1A, KDM2A, TF, AR
Text mining of the figure suggests these Mus musculus genes: Med1, Ncoa2, Kdm7a, Kdm5b, Kdm1a, 106821731, Kdm2a, te, Ar

Caption: Genomic androgen receptor signaling pathway. Androgens, such as testosterone and dihydrotestosterone, enter the cell and are converted in the more active metabolite (5α-DHT) by the steroid-5α-reductase. Upon ligand binding heat stress protein (HSP) chaperones are released and AR undergoes conformational change and dimerization. In the nucleus the AR together with co-regulators activates the transcription of androgen regulated genes. T, testosterone; AR, androgen receptor; DHT, 5α-dihydrotestosterone; HSP, heat shock; TF, transcription factor; ARE, Androgen Response Element.
